Type: protein
Organism: Homo sapiens

Targets:
[this protein] up-regulates EGFR by binding. PMID 10209155, PMID 23382875, PMID 9528863, PMID 14967450
[this protein] up-regulates ERBB4 by binding. PMID 10209155, PMID 22232668, PMID 16829981

Regulator: BTC
Identifier: P35070
Protein name: Probetacellulin